# hairy and enhancer of split 4
KEGG ortholog K09089
Symbol: HES4

Pathways:
Human papillomavirus infection (map05165)

Functional classification:
KEGG Orthology (KO) > Brite Hierarchies > Protein families: genetic information processing > Transcription factors
Transcription factors > Eukaryotic type > Basic helix-loop-helix (bHLH) > Hairy, Hairy/E(SPL)

Genes in model organisms:
Homo sapiens (human): HES4

References:
Bai G et al. Epigenetic dysregulation of hairy and enhancer of split 4 (HES4) is associated with striatal degeneration in postmortem Huntington brains. Hum Mol Genet 24:1441-56 (2015) doi:10.1093/hmg/ddu561
